Doxycycline Action Pathway
Source: PathBank, through Pathway Commons. Organism: Homo sapiens.
The pairs below are inferred automatically from reactions and complexes. Any citations are for those, not for the pair itself.

Relations between its molecules:
- ATP is used to produce adenosine 5'-monophosphate, diphosphate(4-).

Genes (0): 
Small molecules (3): ATP; adenosine 5'-monophosphate; diphosphate(4-)